A lipid-related gene of Macaca mulatta (LIPID MAPS Proteome Database).

Name of this entry: S1PR3, sphingosine-1-phosphate receptor 3 (Macaca mulatta).